Reaction: H2O + 1,6,6-Trimethyl-2,7-dioxabicyclo[3.2.2]nonan-3-one <-> 4,5-Dihydro-5,5-dimethyl-4-(3-oxobutyl)furan-2(3H)-onehexanoate (SABIO-RK)